galactosaminyl-alpha1,3-N,N'-diacetylbacillosaminyl-alpha1-diphospho-di-trans,octa-cis-undecaprenol (cpd24277) in ModelSEED biochemistry

formula C71H116N2O16P2, charge -2, mass 1316.0; SMILES CC(=O)N[C@H]1[C@@H](OP(=O)([O-])OP(=O)([O-])OC/C=C(/C)CC/C=C(/C)CC/C=C(/C)CC/C=C(/C)CC/C=C(/C)CC/C=C(/C)CC/C=C(/C)CC/C=C(\C)CC/C=C(\C)CC/C=C(\C)CCC=C(C)C)O[C@H](C)[C@@H](NC(C)=O)[C@@H]1O[C@H]1O[C@H](CO)[C@H](O)[C@H](O)[C@H]1O; InChIKey ZFCXXZJITFLNKV-BRIMUYPFSA-L

Synonyms: alpha-D-galactosyl-(1->3)-N,N'-diacetyl-alpha-D-bacillosaminyl-diphospho-di-trans,octa-cis-undecaprenol

MetaCyc CPD-14295

Formed in:
- UDP-galactose + N,N'-diacetylbacillosaminyl-alpha1-diphospho-di-trans,octa-cis-undecaprenol <=> UDP + H+ + galactosaminyl-alpha1,3-N,N'-diacetylbacillosaminyl-alpha1-diphospho-di-trans,octa-cis-undecaprenol (rxn23573, EC 2.4.1.-)
- N,N'-diacetylbacillosaminyl-alpha1-diphospho-di-trans,octa-cis-undecaprenol + UDP-D-galactopyranose <=> UDP + H+ + galactosaminyl-alpha1,3-N,N'-diacetylbacillosaminyl-alpha1-diphospho-di-trans,octa-cis-undecaprenol (rxn41688)
Consumed in:
- UDP-galactose + galactosaminyl-alpha1,3-N,N'-diacetylbacillosaminyl-alpha1-diphospho-di-trans,octa-cis-undecaprenol <=> UDP + H+ + (galactosaminyl)2-N,N'-diacetylbacillosaminyl-alpha1-diphospho-di-trans,octa-cis-undecaprenol (rxn23574, EC 2.4.1.-)
- galactosaminyl-alpha1,3-N,N'-diacetylbacillosaminyl-alpha1-diphospho-di-trans,octa-cis-undecaprenol + UDP-D-galactopyranose <=> UDP + H+ + (galactosaminyl)2-N,N'-diacetylbacillosaminyl-alpha1-diphospho-di-trans,octa-cis-undecaprenol (rxn47632)